Pathway: 1,6-anhydro-N-acetylmuramate degradation
Organism: Bacillus cereus (strain ATCC 10987 / NRS 248)

Class: Amino-sugar metabolism

Member: Anhydro-N-acetylmuramic acid kinase, gene anmK (BCE_2498), UniProt Q737Z7, EC 2.7.1.170
  1,6-anhydro-N-acetyl-beta-muramate + ATP + H2O = N-acetyl-D-muramate 6-phosphate + ADP + H(+) [RHEA:24952]
  Evidence for the pathway: by sequence model
